Possible Homo sapiens genes, matched automatically to the figure's text: NRARP, CSHL1, HES1, NOTCH2, NOTCH1, SPEN, NOTCH4, NFKB1, EP300, NOTCH3

Caption: Notch signaling is initiated through binding of Notch ligands expressed an adjacent cell, followed by enzymatic cleavage and release of intercellular of Notch (ICN). The ICN then translocates to the nucleus, where it binds to CSL transcription repressor and converts it to activator by recruiting MAML (mastermind-like protein) to the complex including p300 and co-activator. Notch signaling is also regulated by other cellular proteins including Deltex, Nrarp (Notch-regulated ankyrin-repeat protein) and MINT (Msx2-interacting nuclear target protein).
Paper: Notch signaling in differentiation and function of dendritic cells. Pingyan Cheng, et al. Immunol Res. ;41(1):1-14. PMC2709100, Figure 1
Pathway figure: Notch signaling in differentiation and function of dendritic cells
